Blasche2021 - Metabolic cooperation and spatiotemporal niche partitioning in a kefir microbial community (BioModels MODEL2204300001): Transport reactions (part 2 of 4)
Organism: a member of a kefir microbial community
531 reactions and 192 genes.

141. Ethanolamine transport via diffusion  extracellular
   Ethanolamine [extracellular space] <=> Ethanolamine [cytosol]

142. Ethanesulfonate transport via ABC system
   ATP [cytosol] + H2O [cytosol] + Ethanesulfonate [extracellular space] => ADP [cytosol] + H+ [cytosol] + Phosphate [cytosol] + Ethanesulfonate [cytosol]

143. Ethanesulfonate transport via diffusion (extracellular to periplasm)
   Ethanesulfonate [extracellular space] <=> Ethanesulfonate [periplasm]
   Genes: G_PROKKA_00565 or G_PROKKA_01463

144. Ethanesulfonate transport via ABC system (periplasm)
   ATP [cytosol] + H2O [cytosol] + Ethanesulfonate [periplasm] => ADP [cytosol] + Ethanesulfonate [cytosol] + H+ [cytosol] + Phosphate [cytosol]
   Genes: G_PROKKA_01927 or G_PROKKA_01928 or (G_PROKKA_01927 and G_PROKKA_01928) or (G_PROKKA_01926 and G_PROKKA_01927 and G_PROKKA_01928)

145. Ethanol transport via diffusion (extracellular to periplasm)
   Ethanol [extracellular space] <=> Ethanol [periplasm]
   Genes: G_PROKKA_00565 or G_PROKKA_01463

146. Ethanol reversible transport via diffusion (periplasm)
   Ethanol [periplasm] <=> Ethanol [cytosol]
   Genes: unknown gene

147. Fatty-acid-CoA ligase (dodecanoate transport via vectoral Co-A coupling)
   ATP [cytosol] + CoA [cytosol] + Dodecanoate (n-C12:0) [periplasm] + H+ [periplasm] => AMP [cytosol] + Dodecanoyl-CoA (n-C12:0CoA) [cytosol] + H+ [cytosol] + Diphosphate [cytosol]
   Genes: G_PROKKA_00229 or G_PROKKA_01183 or G_PROKKA_01687 or G_PROKKA_01703 or G_PROKKA_01920

148. Fatty-acid-CoA ligase (tetradecanoate transport via vectoral Co-A coupling)
   ATP [cytosol] + CoA [cytosol] + H+ [periplasm] + Tetradecanoate (n-C14:0) [periplasm] => AMP [cytosol] + H+ [cytosol] + Diphosphate [cytosol] + Tetradecanoyl-CoA (n-C14:0CoA) [cytosol]
   Genes: G_PROKKA_00229 or G_PROKKA_01183 or G_PROKKA_01687 or G_PROKKA_01703 or G_PROKKA_01920

149. Fatty-acid-CoA ligase (tetradecenoate transport via vectoral Co-A coupling)
   ATP [cytosol] + CoA [cytosol] + H+ [periplasm] + Tetradecenoate (n-C14:1) [periplasm] => AMP [cytosol] + H+ [cytosol] + Diphosphate [cytosol] + Tetradecenoyl-CoA (n-C14:1CoA) [cytosol]
   Genes: G_PROKKA_00229 or G_PROKKA_01183 or G_PROKKA_01687 or G_PROKKA_01703

150. Fatty-acid-CoA ligase (hexadecanoate transport via vectoral Co-A coupling)
   ATP [cytosol] + CoA [cytosol] + H+ [periplasm] + Hexadecanoate (n-C16:0) [periplasm] => AMP [cytosol] + H+ [cytosol] + Palmitoyl-CoA (n-C16:0CoA) [cytosol] + Diphosphate [cytosol]
   Genes: G_PROKKA_00229 or G_PROKKA_01183 or G_PROKKA_01687 or G_PROKKA_01703 or G_PROKKA_01920

151. Fatty-acid-CoA ligase (hexadecenoate transport via vectoral Co-A coupling)
   ATP [cytosol] + CoA [cytosol] + H+ [periplasm] + Hexadecenoate (n-C16:1) [periplasm] => AMP [cytosol] + H+ [cytosol] + Hexadecenoyl-CoA (n-C16:1CoA) [cytosol] + Diphosphate [cytosol]
   Genes: G_PROKKA_00229 or G_PROKKA_01183 or G_PROKKA_01687 or G_PROKKA_01703

152. Fatty-acid-CoA ligase (octadecanoate transport via vectoral Co-A coupling)
   ATP [cytosol] + CoA [cytosol] + H+ [periplasm] + Octadecanoate (n-C18:0) [periplasm] => AMP [cytosol] + H+ [cytosol] + Diphosphate [cytosol] + Stearoyl-CoA (n-C18:0CoA) [cytosol]
   Genes: G_PROKKA_00229 or G_PROKKA_01183 or G_PROKKA_01687 or G_PROKKA_01703

153. Fatty-acid-CoA ligase (octadecenoate transport via vectoral Co-A coupling)
   ATP [cytosol] + CoA [cytosol] + H+ [periplasm] + Octadecenoate (n-C18:1) [periplasm] => AMP [cytosol] + H+ [cytosol] + Octadecenoyl-CoA (n-C18:1CoA) [cytosol] + Diphosphate [cytosol]
   Genes: G_PROKKA_00229 or G_PROKKA_01183 or G_PROKKA_01687 or G_PROKKA_01703

154. Formaldehyde transport via diffusion (extracellular to periplasm)
   Formaldehyde [extracellular space] <=> Formaldehyde [periplasm]
   Genes: G_PROKKA_00565

155. Formaldehyde transport via diffusion (periplasm)
   Formaldehyde [periplasm] <=> Formaldehyde [cytosol]
   Genes: unknown gene

156. Iron (II) transport via ABC system
   ATP [cytosol] + H2O [cytosol] + Fe2+ [extracellular space] => ADP [cytosol] + Fe2+ [cytosol] + H+ [cytosol] + Phosphate [cytosol]
   Genes: G_PROKKA_01288

157. Iron(II) transport out via antiport (periplasm)
   Fe2+ [cytosol] + H+ [periplasm] + Potassium [periplasm] => H+ [cytosol] + Potassium [cytosol] + Fe2+ [periplasm]
   Genes: G_PROKKA_01850

158. Iron (II) transport via ABC system (periplasm)
   ATP [cytosol] + H2O [cytosol] + Fe2+ [periplasm] => ADP [cytosol] + Fe2+ [cytosol] + H+ [cytosol] + Phosphate [cytosol]
   Genes: G_PROKKA_00450

159. Iron (II) transport via diffusion (extracellular to periplasm)
   Fe2+ [extracellular space] <=> Fe2+ [periplasm]
   Genes: G_PROKKA_00565 or G_PROKKA_01463

160. Potassium transport out via proton antiport (periplasm)
   Potassium [cytosol] + H+ [periplasm] => H+ [cytosol] + Potassium [periplasm]
   Genes: G_PROKKA_00897

161. Cadmium (Cd+2) transport out via proton antiport (periplasm)
   Cadmium [cytosol] + H+ [periplasm] + Potassium [periplasm] => H+ [cytosol] + Potassium [cytosol] + Cadmium [periplasm]
   Genes: G_PROKKA_01850

162. Cadmium (Cd+2) transport via diffusion (extracellular to periplasm)
   Cadmium [extracellular space] <=> Cadmium [periplasm]
   Genes: G_PROKKA_00565 or G_PROKKA_01463

163. Cadmium (+2) transport in via permease (no H+)
   Cadmium [periplasm] => Cadmium [cytosol]

164. Cadmium transport out via ABC system, EC 3.6.3.46
   ATP [cytosol] + Cadmium [cytosol] + H2O [cytosol] => ADP [cytosol] + H+ [cytosol] + Phosphate [cytosol] + Cadmium [extracellular space]
   Genes: G_PROKKA_02147

165. Cadmium (Cd+2) transport out via proton antiport (periplasm)
   Cadmium [cytosol] + H+ [periplasm] => H+ [cytosol] + Cadmium [periplasm]
   Genes: G_PROKKA_02135

166. Cadminum transport out via antiport
   Cadmium [cytosol] + H+ [extracellular space] + Potassium [extracellular space] => H+ [cytosol] + Potassium [cytosol] + Cadmium [extracellular space]
   Genes: G_PROKKA_00895

167. Cobalt transport out via proton antiporter (periplasm)
   Co2+ [cytosol] + H+ [periplasm] + Potassium [periplasm] => H+ [cytosol] + Potassium [cytosol] + Co2+ [periplasm]
   Genes: G_PROKKA_01850

168. Cobalt II transport via ABC system periplasm I
   ATP [cytosol] + H2O [cytosol] + Co2+ [periplasm] => ADP [cytosol] + Co2+ [cytosol] + H+ [cytosol] + Phosphate [cytosol]
   Genes: G_PROKKA_01349

169. Cobalt (Co+2) transport out via proton antiport (periplasm)
   Co2+ [cytosol] + H+ [periplasm] => H+ [cytosol] + Co2+ [periplasm]
   Genes: G_PROKKA_02135

170. Cobalt (Co+2) transport via diffusion (extracellular to periplasm)
   Co2+ [extracellular space] <=> Co2+ [periplasm]
   Genes: G_PROKKA_00565 or G_PROKKA_01463

171. Cobalt (Co+2) transport via diffusion (extracellular to cytoplasm)
   Co2+ [cytosol] <=> Co2+ [extracellular space]
   Genes: G_PROKKA_00056

172. Cobalt transport via ABC system
   ATP [cytosol] + H2O [cytosol] + Co2+ [extracellular space] => ADP [cytosol] + Co2+ [cytosol] + H+ [cytosol] + Phosphate [cytosol]
   Genes: G_PROKKA_00063 and G_PROKKA_01781

173. H+/K+ gastric/non-gastric P-ATPase and ABC ATPase (periplasm), EC 3.6.3.12
   ATP [cytosol] + H2O [cytosol] + Potassium [periplasm] => ADP [cytosol] + Potassium [cytosol] + Phosphate [cytosol] + H+ [periplasm]
   Genes: G_PROKKA_02075

174. Potassium ABC transporter (periplasm), EC 3.6.3.12
   ATP [cytosol] + H2O [cytosol] + Potassium [periplasm] => ADP [cytosol] + H+ [cytosol] + Potassium [cytosol] + Phosphate [cytosol]
   Genes: (G_PROKKA_02073 and G_PROKKA_02074) or (G_PROKKA_02073 and G_PROKKA_02074 and G_PROKKA_02075)

175. Potassium transport in via proton symport (periplasm)
   H+ [periplasm] + Potassium [periplasm] => H+ [cytosol] + Potassium [cytosol]
   Genes: G_PROKKA_00253 or G_PROKKA_00819

176. Potassium transport via diffusion (extracellular to periplasm)
   Potassium [extracellular space] <=> Potassium [periplasm]
   Genes: G_PROKKA_00565 or G_PROKKA_01463

177. Nickel transport out via antiport (periplasm)
   Nickel [cytosol] + H+ [periplasm] + Potassium [periplasm] => H+ [cytosol] + Potassium [cytosol] + Nickel [periplasm]
   Genes: G_PROKKA_01850

178. Nickel transport via diffusion (extracellular to periplasm)
   Nickel [extracellular space] <=> Nickel [periplasm]
   Genes: G_PROKKA_00565 or G_PROKKA_01463

179. Nickel transport via ABC system (uptake, periplasm), EC 3.6.3.24
   ATP [cytosol] + H2O [cytosol] + Nickel [periplasm] => ADP [cytosol] + H+ [cytosol] + Nickel [cytosol] + Phosphate [cytosol]
   Genes: G_PROKKA_01349

180. Nickle (Ni+2) transport out via proton antiport (periplasm)
   Nickel [cytosol] + H+ [periplasm] => H+ [cytosol] + Nickel [periplasm]
   Genes: G_PROKKA_02135

181. Zinc transport out via antiport (periplasm)
   Zinc [cytosol] + H+ [periplasm] + Potassium [periplasm] => H+ [cytosol] + Potassium [cytosol] + Zinc [periplasm]
   Genes: G_PROKKA_01850

182. Zinc (Zn+2) transport via diffusion (extracellular to periplasm)
   Zinc [extracellular space] <=> Zinc [periplasm]
   Genes: G_PROKKA_00565 or G_PROKKA_01463

183. Zinc (Zn+2) transport via ABC system (periplasm), EC 3.6.3.5
   ATP [cytosol] + H2O [cytosol] + Zinc [periplasm] => ADP [cytosol] + H+ [cytosol] + Phosphate [cytosol] + Zinc [cytosol]
   Genes: G_PROKKA_00260

184. Zinc (Zn+2) ABC transporter, efflux (periplasm), EC 3.6.3.5
   ATP [cytosol] + H2O [cytosol] + Zinc [cytosol] => ADP [cytosol] + H+ [cytosol] + Phosphate [cytosol] + Zinc [periplasm]
   Genes: G_PROKKA_02147

185. Zinc (Zn+2) transport out via proton antiport (periplasm)
   Zinc [cytosol] + H+ [periplasm] => H+ [cytosol] + Zinc [periplasm]
   Genes: G_PROKKA_02135

186. Zinc transport out via antiport
   Zinc [cytosol] + H+ [extracellular space] + Potassium [extracellular space] => H+ [cytosol] + Potassium [cytosol] + Zinc [extracellular space]
   Genes: G_PROKKA_00895

187. Zinc transport via ABC system, EC 3.6.3.5
   ATP [cytosol] + H2O [cytosol] + Zinc [extracellular space] => ADP [cytosol] + H+ [cytosol] + Phosphate [cytosol] + Zinc [cytosol]
   Genes: G_PROKKA_00074 or G_PROKKA_00259 or G_PROKKA_00261

188. Ferric-dicitrate transport via ton system (extracellular)
   Fe(III)dicitrate [extracellular space] + H+ [periplasm] => H+ [cytosol] + Fe(III)dicitrate [periplasm]
   Genes: (G_PROKKA_00118 and G_PROKKA_00119 and G_PROKKA_01203) or (G_PROKKA_00118 and G_PROKKA_00438 and G_PROKKA_01205)

189. Iron transport from ferric-dicitrate via ABC system (periplasm)
   ATP [cytosol] + H2O [cytosol] + Fe(III)dicitrate [periplasm] => ADP [cytosol] + 2 Citrate [cytosol] + Fe3+ [cytosol] + H+ [cytosol] + Phosphate [cytosol]
   Genes: G_PROKKA_01784 and G_PROKKA_01785 and G_PROKKA_01786

190. Fe(III)hydroxamine transport via ton system (extracellular)
   Fe(III)hydroxamate [extracellular space] + H+ [periplasm] => H+ [cytosol] + Fe(III)hydroxamate [periplasm]
   Genes: (G_PROKKA_00118 and G_PROKKA_00119) or (G_PROKKA_00118 and G_PROKKA_01205) or (G_PROKKA_00118 and G_PROKKA_00119 and G_PROKKA_01780) or (G_PROKKA_00119 and G_PROKKA_00187 and G_PROKKA_01780)

191. Ferric-dicitrate transport via ABC system (periplasm)
   ATP [cytosol] + H2O [cytosol] + Fe(III)hydroxamate [periplasm] => ADP [cytosol] + Fe(III)hydroxamate [cytosol] + H+ [cytosol] + Phosphate [cytosol]
   Genes: G_PROKKA_01786 or (G_PROKKA_01784 and G_PROKKA_01786)

192. Fe(III)hydroxamate unloaded secretion
   Fe(III)hydoxamate, unloaded [cytosol] + H+ [periplasm] => H+ [cytosol] + Fe(III)hydoxamate, unloaded [periplasm]

193. Fe(III)hydroxamate unloaded secretion (extracellular)
   Fe(III)hydoxamate, unloaded [periplasm] + H+ [periplasm] => H+ [cytosol] + Fe(III)hydoxamate, unloaded [extracellular space]

194. Ferric iron uptake, plasma membrane
   Fe3+ [extracellular space] => Fe3+ [cytosol]
   Genes: G_PROKKA_01974 and G_PROKKA_01975 and G_PROKKA_01976

195. Iron (III) transport via diffusion (extracellular to periplasm)
   Fe3+ [extracellular space] <=> Fe3+ [periplasm]
   Genes: G_PROKKA_00565 or G_PROKKA_01463

196. Iron (III) transport via ABC system (periplasm to cytoplasm), EC 3.6.3.30
   ATP [cytosol] + H2O [cytosol] + Fe3+ [periplasm] => ADP [cytosol] + Fe3+ [cytosol] + H+ [cytosol] + Phosphate [cytosol]
   Genes: (G_PROKKA_01288 and G_PROKKA_01289 and G_PROKKA_01290) or (G_PROKKA_01288 and G_PROKKA_01289 and G_PROKKA_01311)

197. Fe-enterobactin transport via ton system (extracellular)
   Fe-enterobactin [extracellular space] + H+ [periplasm] => H+ [cytosol] + Fe-enterobactin [periplasm]
   Genes: (G_PROKKA_00118 and G_PROKKA_00119) or (G_PROKKA_00118 and G_PROKKA_01205) or (G_PROKKA_00119 and G_PROKKA_00187)

198. Fe-enterobactin transport via ABC system (periplasm), EC 3.6.3.34
   ATP [cytosol] + H2O [cytosol] + Fe-enterobactin [periplasm] => ADP [cytosol] + Fe-enterobactin [cytosol] + H+ [cytosol] + Phosphate [cytosol]
   Genes: G_PROKKA_00530

199. Enterochelin transport (secretion)
   Enterochelin [cytosol] + H+ [periplasm] => H+ [cytosol] + Enterochelin [periplasm]

200. Enterochelin transport (secretion periplasm)
   Enterochelin [periplasm] + H+ [periplasm] => H+ [cytosol] + Enterochelin [extracellular space]
   Genes: G_PROKKA_01120 or G_PROKKA_01121

201. Formate transport in via proton symport
   Formate [extracellular space] + H+ [extracellular space] => Formate [cytosol] + H+ [cytosol]
   Genes: G_PROKKA_02211

202. Oxalate:Formate antiporter (periplasm)
   Formate [cytosol] + Oxalate [periplasm] <=> Oxalate [cytosol] + Formate [periplasm]

203. Formate transport via diffusion (extracellular to periplasm)
   Formate [extracellular space] <=> Formate [periplasm]
   Genes: G_PROKKA_00565 or G_PROKKA_01463

204. Fumarate transport via diffusion (extracellular to periplasm)
   Fumarate [extracellular space] <=> Fumarate [periplasm]
   Genes: G_PROKKA_00565

205. Succinate:fumarate antiporter (periplasm)
   Succinate [cytosol] + Fumarate [periplasm] <=> Fumarate [cytosol] + Succinate [periplasm]

206. Succinate transport via diffusion (extracellular to periplasm)
   Succinate [extracellular space] <=> Succinate [periplasm]
   Genes: G_PROKKA_00565

207. Glycero-3-phosphocholine transport via diffusion (extracellular to periplasm)
   Sn-Glycero-3-phosphocholine [extracellular space] <=> Sn-Glycero-3-phosphocholine [periplasm]
   Genes: G_PROKKA_00565

208. Sn-glycerol-3-phosphocholine transport via ABC system (periplasm)
   ATP [cytosol] + H2O [cytosol] + Sn-Glycero-3-phosphocholine [periplasm] => ADP [cytosol] + Sn-Glycero-3-phosphocholine [cytosol] + H+ [cytosol] + Phosphate [cytosol]

209. Glycero-3-phosphoethanolamine transport via diffusion (extracellular to periplasm)
   Sn-Glycero-3-phosphoethanolamine [extracellular space] <=> Sn-Glycero-3-phosphoethanolamine [periplasm]
   Genes: G_PROKKA_00565

210. Glycerophoglycerol transport via diffusion (extracellular to periplasm)
   Glycerophosphoglycerol [extracellular space] <=> Glycerophosphoglycerol [periplasm]
   Genes: G_PROKKA_00565

211. Glycero-3-phospho-1-inositol transport via diffusion (extracellular to periplasm)
   Sn-Glycero-3-phospho-1-inositol [extracellular space] <=> Sn-Glycero-3-phospho-1-inositol [periplasm]
   Genes: G_PROKKA_00565

212. Glycerophosphserine transport via diffusion (extracellular to periplasm)
   Glycerophosphoserine [extracellular space] <=> Glycerophosphoserine [periplasm]
   Genes: G_PROKKA_00565

213. D-galactose transport via ABC system (periplasm), EC 3.6.3.17
   ATP [cytosol] + H2O [cytosol] + D-Galactose [periplasm] => ADP [cytosol] + D-Galactose [cytosol] + H+ [cytosol] + Phosphate [cytosol]

214. D-gluconate transport via diffusion (extracellular to periplasm)
   D-Gluconate [extracellular space] <=> D-Gluconate [periplasm]
   Genes: G_PROKKA_00565

215. Glucose transport via diffusion (extracellular to periplasm)
   D-Glucose [extracellular space] <=> D-Glucose [periplasm]
   Genes: G_PROKKA_00565

216. Glucose dehydrogenase (ubiquinone-8 as acceptor) (periplasm)
   Ubiquinone-8 [cytosol] + D-Glucose [periplasm] + H2O [periplasm] => Ubiquinol-8 [cytosol] + D-Gluconate [periplasm] + H+ [periplasm]

217. D-glucuronat transport via diffusion (extracellular to periplasm)
   D-Glucuronate [extracellular space] <=> D-Glucuronate [periplasm]
   Genes: G_PROKKA_00565 or G_PROKKA_01463

218. D-glucuronate transport via proton symport, reversible (periplasm)
   D-Glucuronate [periplasm] + H+ [periplasm] <=> D-Glucuronate [cytosol] + H+ [cytosol]

219. L-glutamine transport via ABC system, EC 3.6.3.21
   ATP [cytosol] + H2O [cytosol] + L-Glutamine [extracellular space] => ADP [cytosol] + L-Glutamine [cytosol] + H+ [cytosol] + Phosphate [cytosol]
   Genes: G_PROKKA_00530 or G_PROKKA_01893

220. L-glutamine transport via diffusion (extracellular to periplasm)
   L-Glutamine [extracellular space] <=> L-Glutamine [periplasm]
   Genes: G_PROKKA_00565

221. L-glutamine transport via ABC system (periplasm), EC 3.6.3.21
   ATP [cytosol] + H2O [cytosol] + L-Glutamine [periplasm] => ADP [cytosol] + L-Glutamine [cytosol] + H+ [cytosol] + Phosphate [cytosol]
   Genes: G_PROKKA_00074 or G_PROKKA_00530 or G_PROKKA_01893

222. L-glutamate transport via ABC system, EC 3.6.3.21
   ATP [cytosol] + H2O [cytosol] + L-Glutamate [extracellular space] => ADP [cytosol] + L-Glutamate [cytosol] + H+ [cytosol] + Phosphate [cytosol]
   Genes: G_PROKKA_01035

223. L-glutamate transport via diffusion (extracellular to periplasm)
   L-Glutamate [extracellular space] <=> L-Glutamate [periplasm]
   Genes: G_PROKKA_00565

224. L-glutamate transport via ABC system (periplasm), EC 3.6.3.21
   ATP [cytosol] + H2O [cytosol] + L-Glutamate [periplasm] => ADP [cytosol] + L-Glutamate [cytosol] + H+ [cytosol] + Phosphate [cytosol]
   Genes: G_PROKKA_01035 or (G_PROKKA_01032 and G_PROKKA_01033 and G_PROKKA_01034 and G_PROKKA_01035)

225. Glycine betaine transport via ABC system
   ATP [cytosol] + H2O [cytosol] + Glycine betaine [extracellular space] => ADP [cytosol] + Glycine betaine [cytosol] + H+ [cytosol] + Phosphate [cytosol]
   Genes: G_PROKKA_00063 or G_PROKKA_01781

226. Glycine betaine transport via proton symport, reversible
   Glycine betaine [extracellular space] + H+ [extracellular space] <=> Glycine betaine [cytosol] + H+ [cytosol]
   Genes: G_PROKKA_02105

227. Glycine betaine transport via diffusion (extracellular to periplasm)
   Glycine betaine [extracellular space] <=> Glycine betaine [periplasm]
   Genes: G_PROKKA_00565

228. Glycine betaine transport via ABC system (periplasm)
   ATP [cytosol] + H2O [cytosol] + Glycine betaine [periplasm] => ADP [cytosol] + Glycine betaine [cytosol] + H+ [cytosol] + Phosphate [cytosol]
   Genes: G_PROKKA_00063 or G_PROKKA_00530

229. Glycine betaine transport via proton symport (periplasm)
   Glycine betaine [periplasm] + H+ [periplasm] => Glycine betaine [cytosol] + H+ [cytosol]
   Genes: G_PROKKA_01560

230. Glycerol-2-phosphate transport via diffusion (extracellular to periplasm)
   Glycerol 2-phosphate [extracellular space] <=> Glycerol 2-phosphate [periplasm]
   Genes: G_PROKKA_00565

231. Sn-Glycerol 2-phosphate transport via ABC system (periplasm)
   ATP [cytosol] + H2O [cytosol] + Glycerol 2-phosphate [periplasm] => ADP [cytosol] + Glycerol 2-phosphate [cytosol] + H+ [cytosol] + Phosphate [cytosol]

232. Glycerol-3-phosphate transport via diffusion (extracellular to periplasm)
   Glycerol 3-phosphate [extracellular space] <=> Glycerol 3-phosphate [periplasm]
   Genes: G_PROKKA_00565

233. D-glycerate transport via diffusion (extracellular to periplasm)
   (R)-Glycerate [extracellular space] <=> (R)-Glycerate [periplasm]
   Genes: G_PROKKA_00565

234. D-glycerate transport via proton symport, reversible (periplasm)
   (R)-Glycerate [periplasm] + H+ [periplasm] <=> (R)-Glycerate [cytosol] + H+ [cytosol]

235. Glycolate transport via proton symport, reversible
   Glycolate [extracellular space] + H+ [extracellular space] <=> Glycolate [cytosol] + H+ [cytosol]
   Genes: G_PROKKA_00756

236. Glycolate transport via proton symport, reversible (periplasm)
   Glycolate [periplasm] + H+ [periplasm] <=> Glycolate [cytosol] + H+ [cytosol]
   Genes: G_PROKKA_00756

237. Glycolate transport via diffusion (extracellular to periplasm)
   Glycolate [extracellular space] <=> Glycolate [periplasm]
   Genes: G_PROKKA_00565

238. Glycolate transport via sodium symport (periplasm)
   Glycolate [periplasm] + Sodium [periplasm] => Glycolate [cytosol] + Sodium [cytosol]
   Genes: G_PROKKA_01344

239. Glycerol transport via diffusion (extracellular to periplasm)
   Glycerol [extracellular space] <=> Glycerol [periplasm]
   Genes: G_PROKKA_00565 or G_PROKKA_01463

240. Glycerol transport via channel (periplasm)
   Glycerol [cytosol] <=> Glycerol [periplasm]
   Genes: unknown gene

241. Glycine transport via diffusion (extracellular to periplasm)
   Glycine [extracellular space] <=> Glycine [periplasm]
   Genes: G_PROKKA_00565

242. Glycine transport via ABC system
   ATP [cytosol] + H2O [cytosol] + Glycine [periplasm] => ADP [cytosol] + Glycine [cytosol] + H+ [cytosol] + Phosphate [cytosol]
   Genes: G_PROKKA_00530

243. Guanosine transport via diffusion (extracellular to periplasm)
   Guanosine [extracellular space] <=> Guanosine [periplasm]
   Genes: G_PROKKA_00565

244. Glutathione transport via diffusion (extracellular to periplasm)
   Reduced glutathione [extracellular space] <=> Reduced glutathione [periplasm]
   Genes: G_PROKKA_00565

245. Reduced glutathione via ABC system (periplasm)
   ATP [cytosol] + H2O [cytosol] + Reduced glutathione [periplasm] => ADP [cytosol] + Reduced glutathione [cytosol] + H+ [cytosol] + Phosphate [cytosol]
   Genes: G_PROKKA_00473 or (G_PROKKA_00473 and G_PROKKA_00477)

246. Glutathione export via ABC system (cytoplasm to periplasm)
   ATP [cytosol] + Reduced glutathione [cytosol] + H2O [cytosol] => ADP [cytosol] + H+ [cytosol] + Phosphate [cytosol] + Reduced glutathione [periplasm]
   Genes: G_PROKKA_00063 or (G_PROKKA_00814 and G_PROKKA_00815)

247. Guanine transport via diffusion (extracellular to periplasm)
   Guanine [extracellular space] <=> Guanine [periplasm]
   Genes: G_PROKKA_01463

248. Guanine transport in via proton symport (periplasm)
   Guanine [periplasm] + H+ [periplasm] => Guanine [cytosol] + H+ [cytosol]

249. Hydrogen peroxide transport via diffusion (external)
   Hydrogen peroxide [extracellular space] <=> Hydrogen peroxide [periplasm]
   Genes: G_PROKKA_00565

250. H2O transport via diffusion
   H2O [extracellular space] <=> H2O [cytosol]
   Genes: unknown gene

251. H2O transport via diffusion (extracellular to periplasm)
   H2O [extracellular space] <=> H2O [periplasm]
   Genes: G_PROKKA_00565 or G_PROKKA_01463 or G_PROKKA_01865 or G_PROKKA_02201 or unknown gene

252. H2St
   Hydrogen sulfide [extracellular space] <=> Hydrogen sulfide [cytosol]
   Genes: unknown gene

253. H2s transport (periplasm)
   Hydrogen sulfide [cytosol] => Hydrogen sulfide [periplasm]
   Genes: unknown gene

254. H2s transport via diffusion (extracellular to periplasm)
   Hydrogen sulfide [extracellular space] <=> Hydrogen sulfide [periplasm]
   Genes: G_PROKKA_00565

255. Hydrogen transport via diffusion (extracellular to periplasm)
   H2 [extracellular space] <=> H2 [periplasm]
   Genes: G_PROKKA_00565 or G_PROKKA_01463

256. Hydrogen transport diffusion (periplasm)
   H2 [periplasm] <=> H2 [cytosol]
   Genes: unknown gene

257. Hexadecanoate transport via proton symport
   H+ [periplasm] + Hexadecanoate (n-C16:0) [periplasm] => H+ [cytosol] + Hexadecanoate (n-C16:0) [cytosol]
   Genes: G_PROKKA_00303

258. Hexanesulfonate transport via ABC system
   ATP [cytosol] + H2O [cytosol] + Hexanesulfonate [extracellular space] => ADP [cytosol] + H+ [cytosol] + Phosphate [cytosol] + Hexanesulfonate [cytosol]

259. L-histidine transport via diffusion (extracellular to periplasm)
   L-Histidine [extracellular space] <=> L-Histidine [periplasm]
   Genes: G_PROKKA_00565

260. L-histidine transport via ABC system (periplasm), EC 3.6.3.21
   ATP [cytosol] + H2O [cytosol] + L-Histidine [periplasm] => ADP [cytosol] + H+ [cytosol] + L-Histidine [cytosol] + Phosphate [cytosol]
   Genes: G_PROKKA_00530

261. L-homoserineserine efflux via proton symport
   L-Homoserine [cytosol] + H+ [periplasm] => H+ [cytosol] + L-Homoserine [periplasm]
   Genes: G_PROKKA_00061 or G_PROKKA_01561

262. L-homoserine transport via diffusion (extracellular to periplasm)
   L-Homoserine [extracellular space] <=> L-Homoserine [periplasm]
   Genes: G_PROKKA_00565

263. Proton transport via diffusion (extracellular to periplasm)
   H+ [extracellular space] <=> H+ [periplasm]
   Genes: G_PROKKA_00565 or G_PROKKA_01463

264. Hexanoate transport via diffusion (extracellular to periplasm)
   Hexanoate (n-C6:0) [extracellular space] <=> Hexanoate (n-C6:0) [periplasm]
   Genes: G_PROKKA_00565

265. Fatty-acid-CoA ligase (hexanoate transport via vectoral Co-A coupling)
   ATP [cytosol] + CoA [cytosol] + H+ [periplasm] + Hexanoate (n-C6:0) [periplasm] => AMP [cytosol] + H+ [cytosol] + Hexanoyl-CoA (n-C6:0CoA) [cytosol] + Diphosphate [cytosol]
   Genes: G_PROKKA_00229 or G_PROKKA_01183 or G_PROKKA_01687 or G_PROKKA_01703 or G_PROKKA_01920

266. Hypoxanthine transport via diffusion (extracellular to periplasm)
   Hypoxanthine [extracellular space] <=> Hypoxanthine [periplasm]
   Genes: G_PROKKA_00565 or G_PROKKA_01463

267. Hypoxanthine transport in via proton symport (periplasm)
   H+ [periplasm] + Hypoxanthine [periplasm] => H+ [cytosol] + Hypoxanthine [cytosol]

268. Isobutyrate transport via diffusion (extracellular to periplasm)
   Isobutyrate [extracellular space] <=> Isobutyrate [periplasm]
   Genes: G_PROKKA_01463

269. Fatty-acid--CoA ligase (isobutanoate transport via vectoral Co-A coupling)
   ATP [cytosol] + CoA [cytosol] + H+ [periplasm] + Isobutyrate [periplasm] => AMP [cytosol] + H+ [cytosol] + Diphosphate [cytosol] + Isobutyryl-CoA [cytosol]

270. Indoleacetaldehyde transport  extracellular
   Indole 3 acetaldehyde [cytosol] <=> Indole 3 acetaldehyde [extracellular space]

271. L-isoleucine transport via ABC system
   ATP [cytosol] + H2O [cytosol] + L-Isoleucine [extracellular space] => ADP [cytosol] + H+ [cytosol] + L-Isoleucine [cytosol] + Phosphate [cytosol]
   Genes: G_PROKKA_00851 or G_PROKKA_01570

272. L isoleucine reversible transport via proton symport
   H+ [extracellular space] + L-Isoleucine [extracellular space] <=> H+ [cytosol] + L-Isoleucine [cytosol]
   Genes: G_PROKKA_00128

273. L-isoleucine transport via diffusion (extracellular to periplasm)
   L-Isoleucine [extracellular space] <=> L-Isoleucine [periplasm]
   Genes: G_PROKKA_00565 or G_PROKKA_01463

274. L-isoleucine transport via ABC system (periplasm)
   ATP [cytosol] + H2O [cytosol] + L-Isoleucine [periplasm] => ADP [cytosol] + H+ [cytosol] + L-Isoleucine [cytosol] + Phosphate [cytosol]
   Genes: G_PROKKA_01570

275. Indole transport via diffusion (extracellular to periplasm)
   Indole [extracellular space] <=> Indole [periplasm]
   Genes: G_PROKKA_00565

276. Indole transport via proton symport, reversible (periplasm)
   H+ [periplasm] + Indole [periplasm] <=> H+ [cytosol] + Indole [cytosol]

277. Indole transport via proton symport, irreversible (periplasm)
   H+ [cytosol] + Indole [cytosol] => H+ [periplasm] + Indole [periplasm]
   Genes: G_PROKKA_01328 or (G_PROKKA_01120 and G_PROKKA_01328) or (G_PROKKA_01327 and G_PROKKA_01328) or (G_PROKKA_01327 and G_PROKKA_01851) or (G_PROKKA_01120 and G_PROKKA_01327 and G_PROKKA_01328)

278. Inositol transport via diffusion (extracellular to periplasm)
   Myo-Inositol [extracellular space] <=> Myo-Inositol [periplasm]
   Genes: G_PROKKA_00565

279. Isethionate transport via diffusion (extracellular to periplasm)
   Isethionic acid [extracellular space] <=> Isethionic acid [periplasm]
   Genes: G_PROKKA_00565 or G_PROKKA_01463